Pathway figure: Hepatoprotection of Probiotics Against Non-Alcoholic Fatty Liver Disease in vivo: A Systematic Review
Paper: Hepatoprotection of Probiotics Against Non-Alcoholic Fatty Liver Disease in vivo: A Systematic Review. Faezah Sabirin, et al. Front Nutr. 2022;9:844374. PMC9035816, F4
Candidate Mus musculus genes, from OCR of the figure and alias matching: Ldlr, Fas, Tlr4

Caption: Potential mechanisms underlying probiotic-mediated prevention of NAFLD in vivo. (A) Probiotic-based interventions could improve dysbiosis, and in turn modulate the gut microbiota-derived metabolites. (B) Concurrently, improved gut barrier function would limit the delivery of gut-derived insults. (C) In the liver, the increased butyrate would increase activation of hepatic AMPK. (D) This would downregulate the hepatic lipogenesis pathway through reduced transcription factors and lipogenic enzymes and/ or increased PPARα, improved fatty acid β-oxidation. (E) The reduced microbiota-derived insults to the liver, would reduce the activation of TLR-4, downregulating the oxidative and inflammatory responses. (F) The reduced hepatic MDA and increased antioxidants mechanisms, and/ or (G) reduced NF-κB would prevent further oxidative and inflammatory stresses to the liver. (H) Lesser liver injury would reduce the stellate cell activation, reducing the TGF-β and downregulate the fibrogenic pathway. (I) Improved hepatic lipid metabolism could be seen through improved dyslipidaemia, reduced adiposity, FFA supply and secretion of pro-inflammatory adipokines. (J) Increased butyrate would promote FIAF, reducing FFA source to the liver. ACC, Acetyl-CoA carboxylase; AMPK, AMP-activated protein kinase; ChREBP, carbohydrate response-element binding protein; FAS, fatty acid synthase; FBG, fasting blood glucose; FFA, free fatty acid; FIAF, fasting-induced adipose factor; GLP-1, glucagon-like peptide-1; HOMA-IR, homeostasis model assessment for insulin resistance; IL-1β, interleukin-1; IL-4, interleukin-4; IL-6, interleukin-6; IL-10, interleukin-10; LDLR, low-density lipoprotein receptor; LPS, lipopolysaccharide; MDA, malanoyl dialdehyde; NF-κB, necrosis factor kappa B; PPARκ, peroxisome proliferator-activated receptor alpha; SCFA, short chain fatty acid; SREBP-1, sterol regulatory element-binding protein 1; TGF-β, transforming growth factor beta; TJ, tight junction protein; TLR4, toll-like receptor 4; TNF-α, tumor necrosis factor alpha; ↑, increased; ↓, reduced.
